Regulon: UxuR regulon
Organism: Paenibacillus sp. JDR-2
Source: RegPrecise 3
Regulator type: Transcription factor
Regulation mode: repressor
Size: 3 genes in 1 operons
Method: comparative genomics reconstruction; positions are relative to the first gene's start codon
Biological process: Glucuronate utilization
Effector: Aldotetraouronic acid
Regulator family: GntR/Others
Regulator locus tag: Pjdr2_0332
Regulog: UxuR - Bacillales

Regulated operons:
Operon uxuR-uxuA-uxuB
  Site: CAAGAATACAAGTAAAGTAA at -53 (score 4.7)
  uxuR (Pjdr2_0332): Transcriptional regulator of glucuronate utilization, GntR family
  uxuA (Pjdr2_0333): Mannonate dehydratase (EC 4.2.1.8)
  uxuB (Pjdr2_0334): D-mannonate oxidoreductase (EC 1.1.1.57)
